# Stigmasterol
Organism: Homo sapiens

Receptors in cell-cell communication lists:
- SLCO1B1 (Solute carrier organic anion transporter family member 1B1): listed by MetaLinksDB; metabolite activation; score 700